YNCE0013W (SGD:S000006593)
GO-CAM causal activity model. Organism: Saccharomyces cerevisiae S288C.

Annotated activities:
- YNCE0013W acts in translational elongation [PMID 9023104]
- YNCE0013W acts in regulation of translation in response to stress [PMID 27609601]
- YNCE0013W has ribosome binding [PMID 27609601]
- YNCE0013W has translation repressor activity [PMID 27609601]
- YNCE0013W has triplet codon-amino acid adaptor activity [PMID 9023104]
Other statements:
- YNCE0013W (located in cytosol) [PMID 9023104]